Organism: Escherichia coli K-12 MG1655
Source: RegulonDB 14.5
Location: 3349081-3350459, reverse strand
Promoter sequences: the transcription start is the capital letter

Genes in order:
1. elbB (b3209): low activity glyoxalase ElbB
2. mtgA (b3208): peptidoglycan glycosyltransferase MtgA

Transcription units:
- elbB, mtgA. Weak evidence.

Operon: elbB-mtgA
